Organism: Arabidopsis thaliana
Source: PlantGSEA

Genes (54):
- PAB2 (poly(A) binding protein 2)
- AT4G18670 (Leucine-rich repeat (LRR) family protein)
- NRPD1B (nuclear RNA polymerase D1B)
- FXG1 (alpha-fucosidase 1)
- AT1G16350 (Aldolase-type TIM barrel family protein)
- PYRD (pyrimidine d)
- ACT11 (actin-11)
- NOXY38 (tetratricopeptide repeat (TPR)-containing protein)
- MS3 (methionine synthase 3)
- AT2G22230 (Thioesterase superfamily protein)
- AT5G44500 (Small nuclear ribonucleoprotein family protein)
- AT3G13560 (O-Glycosyl hydrolases family 17 protein)
- AT4G23493 (uncharacterized protein)
- EBS3 (Alg9-like mannosyltransferase family)
- SAT32 (interferon-related developmental regulator family protein / IFRD protein family)
- YUC4 (Flavin-binding monooxygenase family protein)
- AT2G15690 (Tetratricopeptide repeat (TPR)-like superfamily protein)
- AT4G28080 (Tetratricopeptide repeat (TPR)-like superfamily protein)
- AT5G39220 (alpha/beta-Hydrolases superfamily protein)
- AT5G20060 (alpha/beta-Hydrolases superfamily protein)
- ERL2 (ERECTA-like 2)
- YAB3 (Plant-specific transcription factor YABBY family protein)
- WPP1 (WPP domain protein 1)
- E13L3 (glucan endo-1,3-beta-glucosidase-like protein 3)
- PDE340 (P-loop containing nucleoside triphosphate hydrolases superfamily protein)
- AT5MAT (HXXXD-type acyl-transferase family protein)
- AT3G57830 (Leucine-rich repeat protein kinase family protein)
- AT1G14810 (semialdehyde dehydrogenase family protein)
- MYB3R-4 (myb domain protein 3r-4)
- AT4G03340 (Core-2/I-branching beta-1,6-N-acetylglucosaminyltransferase family protein)
- AT2G29260 (NAD(P)-binding Rossmann-fold superfamily protein)
- dNK (P-loop containing nucleoside triphosphate hydrolases superfamily protein)
- AT3G53560 (Tetratricopeptide repeat (TPR)-like superfamily protein)
- DELTA-VPE (delta vacuolar processing enzyme)
- AT4G12540 (uncharacterized protein)
- AT4G22050 (Eukaryotic aspartyl protease family protein)
- HMGA (high mobility group A)
- AT5G26270 (uncharacterized protein)
- AT4G03120 (C2H2 and C2HC zinc fingers superfamily protein)
- AT2G35790 (uncharacterized protein)
- BGLU19 (beta glucosidase 19)
- BRS1 (alpha/beta-Hydrolases superfamily protein)
- AT2G23700 (Itga6 (Protein of unknown function, DUF547))
- AT2G15000 (caspase-6 protein)
- AT2G41590 (Ta11-like non-LTR retrotransposon)
- AT1G24290 (AAA-type ATPase family protein)
- AT3G02820 (zinc knuckle (CCHC-type) family protein)
- COBL7 (COBRA-like protein-7 precursor)
- scpl35 (serine carboxypeptidase-like 35)
- AGD2
- AT5G59660 (Leucine-rich repeat protein kinase family protein)
- BSM (Mitochondrial transcription termination factor family protein)
- NAGK (N-acetyl-l-glutamate kinase)
- AT3G62060 (Pectinacetylesterase family protein)

Down-regulated in elf1_16 (Table S3 PubmedID:19187043)

Gene set: STRASSER_ELF1_16_DN
Plants regulate their time to flowering by gathering information from the environment. Photoperiod and temperature are among the most important environmental variables. Sub-optimal, but not near-freezing, temperatures regulate flowering through the thermosensory pathway, which overlaps with the autonomous pathway. Here we show that ambient temperature regulates flowering by two genetically distinguishable pathways, one requiring TFL1 and another requiring ELF3. The delay in flowering time observed at lower temperatures was partially suppressed in single elf3 and tfl1 mutants, whereas double elf3 tfl1 mutants were insensitive to temperature. tfl1 mutations abolished the temperature response in cryptochrome mutants that are deficient in photoperiod perception, but not in phyB mutants, which have a constitutive photoperiodic response. In contrast to tfl1, elf3 mutations were able to suppress the temperature response in phyB mutants, but not in cryptochrome mutants. Gene expression profiles revealed that the tfl1 and elf3 effects are due to the activation of different sets of genes, and identified CCA1 and SOC1/AGL20 as being important cross-talk points. Finally, genome-wide gene expression analysis strongly suggests a general and complementary role for ELF3 and TFL1 in temperature signalling
Authors: Liming Lai and Xijin Ge
Collection: Literature
